Category: Childhood Onset Dystonias
Organism: Homo sapiens
Source: DisGeNet, disease

Members (7):
1. ALDH5A1, GLRA1, GNAL, KMT2B, PRKRA, THAP1, TOR1A